Category: Leydig cells
Organism: Homo sapiens
Source: PanglaoDB, cell type

Members (55):
ACSBG1, ADAM21, ALDH1A1, ALDH1A3, ASS1, CALB2, CFD, CXCL10, CYP11A1, CYP17A1, CYP19A1, CYP26B1, DHCR7, DLK1, EDNRA, ESRRG, FABP9, GAS6, GATA4, GJA1, GPRC6A, HSD11B2, HSD17B3, HSD3B1, IGF1, IGF2, IGFBP3, IGFBP5, INHA, INHBA, INSL3, KISS1, LCN2, LEP, LHCGR, MAFB, MLANA, NOS1, NR5A2, P06281, PDE8A, PLAUR, PRLR, PTCH1, PTGDS, RLN1, RLN2, RLN3, SLC9A8, SMOC2
STAR, SULT1E1, TAC1, THBS2, VIT